Eptifibatide Action Pathway (SMP0000266, PW000292)

Organism: Homo sapiens
Category: Metabolite Pathway / Drug Action

Summary:
Eptifibatide (also named Integrilin) is an anti-coagulant drug that is produced from Sistrurus miliarus barbouri, which can block platelet glycoprotein IIb/IIIa receptor to prevent platelet aggregation. Although, inhibition of platelet aggregation occurs in a dose- and concentration-dependent manner.

Proteins:
Integrin alpha-IIb (ITGA2B, P08514); Eptifibatide; Integrin beta-3 (ITGB3, P05106)

Regulation:
Inhibition (-): Eptifibatide [Extracellular Space]; Integrin (ITGB3, ITGA2B) [Cell Membrane]; Eptifibatide inhibition of Integrin

Linked pathways:
Eptifibatide inhibition of Integrin

References:
PMID 17054247, PMID 18520712, PMID 2439501, PMID 2345548, PMID 2322558